# ITGB1+ITGA6
Organism: Homo sapiens

Ligands in cell-cell communication lists:
1. LAMC1 (Laminin subunit gamma-1): listed by CellPhoneDB v5; Adhesion by Laminin; ligand-receptor